A compound

Properties:
  Formula: C5H8N6O
  Exact mass: 168.0760
  Mol weight: 168.16

Pathways:
  Antineoplastics - alkylating agents (map07040)

This compound is MTIC.
KEGG compound C16250

Cross-references:
  CAS: 3413-72-7
  PubChem: 47205558
  NIKKAJI: J54.029C
